Mir467a-2 (MGI:MGI:3719571)
Organism: Mus musculus
Type: Gene Ontology causal activity model

Annotated activities:
- Mir467a-2 acts causally upstream of or within long-term synaptic potentiation [expression pattern: PMID 25858512]
- Mir467a-2 acts causally upstream of or within positive regulation of cell growth [genetic interaction: PMID 21911408]
- Mir467a-2 acts causally upstream of or within sensory perception of sound [expression pattern: PMID 23646144]
- Mir467a-2 acts causally upstream of or within cellular response to leukemia inhibitory factor [expression pattern: PMID 20439489]
Other statements:
- Mir467a-2 (part of RISC complex) [direct assay: PMID 23185045]